Dolichyl-phosphate-mannose--protein mannosyltransferase 5 (PMT5, YDL093W, UniProt P52867)

Organism: Saccharomyces cerevisiae S288C
EC: 2.4.1.109
Location: Endoplasmic reticulum membrane; Multi-pass membrane protein
General function: Involved in mannosyltransferase activity
Specific function: Transfers mannose from Dol-P-mannose to Ser or Thr residues on proteins

Reactions:
dolichyl D-mannosyl phosphate => dolichyl phosphate + hydron + mannan

Pathways:
O-Mannosyl glycan biosynthesis (ec00514)

Metabolites:
dolichyl D-mannosyl phosphate

Gene Ontology:
Component: cell part; membrane
Function: catalytic activity; transferase activity; transferase activity, transferring glycosyl groups; transferase activity, transferring hexosyl groups; mannosyltransferase activity
Process: metabolic process; macromolecule metabolic process; macromolecule modification; protein modification process; protein amino acid glycosylation; protein amino acid O-linked glycosylation

References:
PMID 8923743, PMID 9169867, PMID 16847258